S-methyl-L-cysteine + acetyl-CoA = N-acetyl-S-methyl-L-cysteine + CoA + H(+)
Rhea reaction RHEA:75523

Left side:
- S-methyl-L-cysteine [S-methylcysteine zwitterion]: CHEBI:133545; formula C4H9NO2S, charge 0; SMILES CSC[C@H]([NH3+])C(=O)[O-]
- acetyl-CoA [acetyl-CoA(4−)]: CHEBI:57288; formula C23H34N7O17P3S, charge -4; SMILES CC(=O)SCCNC(=O)CCNC(=O)[C@H](O)C(C)(C)COP(=O)([O-])OP(=O)([O-])OC[C@H]1O[C@@H](n2cnc3c(N)ncnc32)[C@H](O)[C@@H]1OP(=O)([O-])[O-]
Right side:
- N-acetyl-S-methyl-L-cysteine [N-acetyl-S-methyl-L-cysteine(1−)]: CHEBI:194347; formula C6H10NO3S, charge -1; SMILES CSC[C@H](NC(C)=O)C(=O)[O-]
- CoA [coenzyme A(4−)]: CHEBI:57287; formula C21H32N7O16P3S, charge -4; SMILES CC(C)(COP(=O)([O-])OP(=O)([O-])OC[C@H]1O[C@@H](n2cnc3c(N)ncnc32)[C@H](O)[C@@H]1OP(=O)([O-])[O-])[C@@H](O)C(=O)NCCC(=O)NCCS
- H(+) [hydron]: CHEBI:15378; formula H, charge 1; SMILES [H+]
Reaction SMILES (left to right): CSC[C@H]([NH3+])C(=O)[O-].CC(=O)SCCNC(=O)CCNC(=O)[C@H](O)C(C)(C)COP(=O)([O-])OP(=O)([O-])OC[C@H]1O[C@@H](N2C=NC3=C2N=CN=C3N)[C@H](O)[C@@H]1OP(=O)([O-])[O-]>>CSC[C@H](NC(C)=O)C(=O)[O-].CC(C)(COP(=O)([O-])OP(=O)([O-])OC[C@H]1O[C@@H](N2C=NC3=C2N=CN=C3N)[C@H](O)[C@@H]1OP(=O)([O-])[O-])[C@@H](O)C(=O)NCCC(=O)NCCS.[H+]
Status: approved, chemically balanced.
Gene Ontology function: GO:0047198 L-cysteine-S-conjugate N-acetyltransferase activity
Cross-references: MetaCyc RXN-23604
Specific form of: an S-substituted L-cysteine + acetyl-CoA = an N-acetyl-L-cysteine-S-conjugate + CoA + H(+) (RHEA:19213)

Enzymes curated in Swiss-Prot (1 proteins, 1 organisms):
- Bacillus subtilis (strain 168): snaA, S-alkylcysteine N-acetyltransferase (O34350; physiological direction left-to-right; experimental; PMID:35584544)

Literature: PMID:35584544
